EC 2.3.1.172: anthocyanin 5-O-glucoside 6'''-O-malonyltransferase

Reaction catalysed:
- pelargonidin 3-O-(6-O-[(E)-caffeoyl]-beta-D-glucoside) 5-O-beta-D-glucoside + malonyl-CoA = 4'''-demalonylsalvianin + CoA
Other names: Ss5MaT1
Comments:
- Specific for the penultimate step in salvianin biosynthesis.
- The enzyme also catalyzes the malonylation of shisonin to malonylshisonin [cyanidin 3-O-(6''-O-p-coumaryl-beta-D-glucoside)-5-(6'''-O-malonyl-beta-D-glucoside)].
- The compounds 4'''-demalonylsalvianin, salvianin, pelargonidin 3,5-diglucoside and delphinidin 3,5-diglucoside cannot act as substrates.
Class: Transferases (EC 2.-.-.-) > Acyltransferases (EC 2.3.-.-) > Transferring groups other than amino-acyl groups (EC 2.3.1.-)
Rhea reactions: pelargonidin 3-O-(6-O-[(E)-caffeoyl]-beta-D-glucoside) 5-O-beta-D-glucoside + malonyl-CoA = 4'''-demalonylsalvianin + CoA (RHEA:21988)
Pathways recorded on its proteins:
- Pigment biosynthesis; anthocyanin biosynthesis (1)

Swiss-Prot proteins (1 in 1 organisms):
- Salvia splendens (Scarlet sage): 5MAT1 (Q8W1W9)
